MNXR136477: rbs_299

Reaction: beta-D-fructose 1-phosphate (MNXM1104787) [side 1] + FruA-EIIBC (MNXM11600) [side 1] = FruA-EIIBC-phosphate (MNXM11601) [side 1] + D-fructose (MNXM1363862) [side 2]
Not balanced or not checked. Transport between compartments.
Compounds:
- beta-D-fructose 1-phosphate (MNXM1104787; chebi:138881), C6H11O9P, charge -2, SMILES O=P([O-])([O-])OC[C@@]1(O)O[C@H](CO)[C@@H](O)[C@@H]1O
- FruA-EIIBC (MNXM11600; seedM:cpd16170)
- FruA-EIIBC-phosphate (MNXM11601; seedM:cpd16171)
- D-fructose (MNXM1363862; chebi:37721), C6H12O6, charge 0, SMILES OC[C@H]1OC(O)(CO)[C@@H](O)[C@@H]1O

The same reaction in each source database:
- ModelSEED rxn11097 (rbs_299): D-Fructose [inside] + FruA-EIIBC-phosphate [outside] = D-fructose-1-phosphate [outside] + FruA-EIIBC [outside]
